Organism: Homo sapiens
Source: DisGeNet, disease

Members (9):
1. APP, ATP7A, BCHE, CHRND, INS, MOG, SIRT1, TRPM7, UNC45B

Category: Todd Paralysis